trilostane
Bos taurus, Comparative Toxicogenomics Database, MeSH C009954

Interactions in context:
- trilostane inhibits the reaction [GNRH1 protein results in increased abundance of Dinoprost] (PMID 17332517)
- trilostane inhibits the reaction [GNRH1 protein results in increased abundance of Dinoprostone] (PMID 17332517)
- trilostane inhibits the reaction [GNRH1 protein results in increased expression of SERPINB2 mRNA] (PMID 17332517)
- trilostane inhibits the reaction [GNRH1 protein results in increased expression of SERPINE1 mRNA] (PMID 17332517)
- trilostane inhibits the reaction [GNRH1 protein results in increased expression of TIMP4 mRNA] (PMID 17332517)
- trilostane promotes the reaction [GNRH1 protein results in increased expression of HPGD mRNA] (PMID 17332517)
- trilostane promotes the reaction [GNRH1 protein results in increased expression of PLAU mRNA] (PMID 17332517)
